Transcription factor: E2F4 (E2F transcription factor 4) (part 4 of 6)
Species: Homo sapiens
Database: OmniPath curated transcription factor targets

Targets, with the resources that list them, continued:
- ATF4: ARACNe-GTEx, DoRothEA, HTRIdb, PAZAR; PMID 17531812
- NFATC2: HTRIdb; PMID 17531812
- OR8U3: HTRIdb; PMID 17531812
- GPR22: HTRIdb; PMID 17531812
- DOP1A: HTRIdb; PMID 17531812
- KCNA3: DoRothEA, HTRIdb, PAZAR; PMID 17531812
- C11orf52 (chromosome 11 open reading frame 52): HTRIdb; PMID 17531812
- XIRP2: HTRIdb; PMID 17531812
- PANX1 (pannexin 1): DoRothEA, HTRIdb, PAZAR; PMID 17531812
- WDTC1 (WD and tetratricopeptide repeats 1): DoRothEA, JASPAR, PAZAR; PMID 21247883
- PLPPR4: HTRIdb; PMID 17531812
- RIMS1: HTRIdb; PMID 17531812
- GEMIN2 (gem nuclear organelle associated protein 2): HTRIdb; PMID 17531812
- NDRG4: HTRIdb; PMID 17531812
- MRPL50: HTRIdb; PMID 17531812
- PLS3 (plastin 3): HTRIdb; PMID 17531812
- ADGRL2: DoRothEA, HTRIdb, PAZAR; PMID 17531812
- ESPL1: DoRothEA, HTRIdb, ReMap; PMID 17531812
- ABHD2: DoRothEA, HTRIdb, PAZAR; PMID 17531812
- PCSK7: DoRothEA, HTRIdb, PAZAR; PMID 17531812
- E2F1: CollecTRI, DoRothEA, DoRothEA-A, ExTRI, FANTOM4, HTRI, HTRIdb, IntAct, NTNU.Curated, PAZAR, TFactS; PMID 10208422, 14576826
- SRSF6: DoRothEA, HTRIdb, PAZAR; PMID 17531812
- ZWILCH: DoRothEA, HTRIdb, PAZAR; PMID 17531812
- CHD8: DoRothEA, HTRIdb, PAZAR; PMID 17531812
- MIOS: DoRothEA, HTRIdb, PAZAR; PMID 17531812
- HIPK1: DoRothEA, HOCOMOCO, HTRIdb, PAZAR; PMID 17531812
- ATL3: DoRothEA, ENCODE-proximal, HOCOMOCO, JASPAR, PAZAR
- AHCTF1: DoRothEA, ENCODE-proximal, HTRIdb, ReMap; PMID 17531812
- OSBPL9 (oxysterol binding protein like 9): DoRothEA, HTRIdb, PAZAR; PMID 17531812
- GOLGA7B: HTRIdb; PMID 17531812
- MYT1: DoRothEA, HTRIdb, RegNetwork, TRED; PMID 17531812
- QTRT2: HTRIdb; PMID 17531812
- ZNF436: DoRothEA, PAZAR; PMID 21247883
- SLX4IP: HTRIdb; PMID 17531812
- PPIL4: DoRothEA, HTRIdb, PAZAR; PMID 17531812
- SLC30A9 (solute carrier family 30 member 9): HTRIdb; PMID 17531812
- AIRIM: HTRIdb; PMID 17531812
- SRPK2: DoRothEA, HTRIdb, PAZAR; PMID 17531812
- MCOLN3: HTRIdb; PMID 17531812
- ANKFY1: DoRothEA, HTRIdb, PAZAR; PMID 17531812
- ELOA: DoRothEA, PAZAR; PMID 21247883
- NUF2: DoRothEA, ENCODE-proximal, HTRIdb, PAZAR; PMID 17531812
- GRM4: HTRIdb; PMID 17531812
- BRD9: DoRothEA, ENCODE-proximal, ReMap
- CTNNBL1 (catenin beta like 1): DoRothEA, HTRIdb, PAZAR; PMID 17531812
- DEFA3: HTRIdb; PMID 17531812
- BLOC1S2: DoRothEA, HTRIdb, PAZAR; PMID 17531812
- CNTN1: HTRIdb; PMID 17531812
- HMGN5: HTRIdb; PMID 17531812
- SH3BGRL3: DoRothEA, PAZAR; PMID 21247883
- BRCA1: CollecTRI, DoRothEA, DoRothEA-A, ENCODE-distal, ExTRI, FANTOM4, HTRI, HTRIdb, NTNU.Curated, PAZAR, RegNetwork, TFactS, TRED, TRRUST; PMID 17001309, 17106239, 17531812, 20133863, 20818429, 21701264, 23108140
- GOLGB1: DoRothEA, HTRIdb, PAZAR; PMID 17531812
- FGD1: HTRIdb; PMID 17531812
- RGS4: HTRIdb; PMID 17531812
- RIBC1: DoRothEA, ENCODE-proximal, HTRIdb, ReMap; PMID 17531812
- TPD52L2: ARACNe-GTEx, DoRothEA, HOCOMOCO, HTRIdb, JASPAR, PAZAR; PMID 17531812
- H6PD: DoRothEA, PAZAR; PMID 21247883
- FGL2 (fibrinogen like 2): HTRIdb; PMID 17531812
- RNF121: DoRothEA, HTRIdb, PAZAR; PMID 17531812
- CLEC18A: HTRIdb; PMID 17531812
- NAA38: DoRothEA, HTRIdb, PAZAR; PMID 17531812
- INPP1 (inositol polyphosphate-1-phosphatase): DoRothEA, HTRIdb, PAZAR; PMID 17531812
- CCDC38: HTRIdb; PMID 17531812
- B3GAT1: HTRIdb; PMID 17531812
- MRM2: DoRothEA, HTRIdb, PAZAR; PMID 17531812
- OTULINL: DoRothEA, HTRIdb, PAZAR; PMID 17531812
- MTM1: HTRIdb; PMID 17531812
- COQ3: DoRothEA, HTRIdb, PAZAR; PMID 17531812
- ERICH6: DoRothEA, HTRIdb, PAZAR; PMID 17531812
- SLC6A16: HTRIdb; PMID 17531812
- AMD1: DoRothEA, HTRIdb, PAZAR; PMID 17531812
- CCND1: CollecTRI, DoRothEA, ExTRI, NTNU.Curated, RegNetwork, TFactS, TRED, TRRUST; PMID 10594784, 7929342, 9584162
- SOCS4: ARACNe-GTEx, DoRothEA, HTRIdb, PAZAR; PMID 17531812
- PARS2: DoRothEA, HTRIdb, PAZAR; PMID 17531812
- MAMLD1: HTRIdb; PMID 17531812
- OR13H1: HTRIdb; PMID 17531812
- KMT5A: DoRothEA, HTRIdb, PAZAR; PMID 17531812
- CCDC107: HTRIdb; PMID 17531812
- HMGB2: DoRothEA, ENCODE-proximal, HTRIdb, PAZAR, ReMap; PMID 17531812
- DNTTIP1: HTRIdb; PMID 17531812
- SLC39A5: ENCODE-distal
- DEK: DoRothEA, ENCODE-proximal, PAZAR
- ZSCAN25: HTRIdb; PMID 17531812
- CDC25C: CollecTRI, DoRothEA, DoRothEA-A, ENCODE-proximal, HTRI, HTRIdb, PAZAR, ReMap; PMID 11799066
- FGF7: DoRothEA, HTRIdb, RegNetwork, TRED; PMID 17531812
- OR10V1: HTRIdb; PMID 17531812
- SHC1: ARACNe-GTEx, DoRothEA, ENCODE-proximal, PAZAR, ReMap
- IFT27 (intraflagellar transport 27): DoRothEA, HTRIdb, PAZAR; PMID 17531812
- AHDC1: DoRothEA, PAZAR; PMID 21247883
- USP19: DoRothEA, HTRIdb, PAZAR; PMID 17531812
- RNF25: ARACNe-GTEx, DoRothEA, HTRIdb, PAZAR; PMID 17531812
- HERC2P3: HTRIdb; PMID 17531812
- FTHL17: HTRIdb; PMID 17531812
- TXNDC9: DoRothEA, HTRIdb, PAZAR; PMID 17531812
- HSD17B6: HTRIdb; PMID 17531812
- SH3GLB2: DoRothEA, HTRIdb, PAZAR; PMID 17531812
- DPEP1: ENCODE-distal
- ALG1: HTRIdb; PMID 17531812
- CD19: HTRIdb; PMID 17531812
- TMEM33: HTRIdb; PMID 17531812
- BNIP5: HTRIdb; PMID 17531812
- PHTF1: DoRothEA, HTRIdb, JASPAR, PAZAR; PMID 17531812
- NUDCD2: HTRIdb; PMID 17531812
- ATAD3A: ARACNe-GTEx, DoRothEA, PAZAR; PMID 21247883
- MSX2: HTRIdb; PMID 17531812
- HECTD3: ARACNe-GTEx, DoRothEA, HTRIdb, PAZAR; PMID 17531812
- PRKN: HTRIdb; PMID 17531812
- PRR23B (proline rich 23B): HTRIdb; PMID 17531812
- CALM1: CollecTRI, DoRothEA, DoRothEA-A, HTRIdb, JASPAR, PAZAR, RegNetwork, TRED; PMID 17531812
- SLITRK2 (SLIT and NTRK like family member 2): HTRIdb; PMID 17531812
- RPP30: DoRothEA, HTRIdb, PAZAR; PMID 17531812
- PAX1: HTRIdb; PMID 17531812
- PRPF31: ARACNe-GTEx, DoRothEA, HTRIdb, ReMap; PMID 17531812
- SYCE2: DoRothEA, ENCODE-proximal, PAZAR, ReMap
- UPP1 (uridine phosphorylase 1): HTRIdb; PMID 17531812
- RPL11: HTRIdb; PMID 17531812
- UCN3: HTRIdb; PMID 17531812
- CROCC: DoRothEA, PAZAR; PMID 21247883
- CCDC18: DoRothEA, HTRIdb, PAZAR; PMID 17531812
- HEATR5B (HEAT repeat containing 5B): HTRIdb; PMID 17531812
- RAPGEF6: HTRIdb; PMID 17531812
- ASPM: DoRothEA, ENCODE-proximal, PAZAR, ReMap
- NAALAD2: HTRIdb; PMID 17531812
- CTPS2: DoRothEA, HTRIdb, PAZAR; PMID 17531812
- ANAPC15: CollecTRI, DoRothEA, DoRothEA-A, HTRI, HTRIdb, PAZAR; PMID 11799066, 17531812
- FGF13: HTRIdb; PMID 17531812
- CBFA2T2: DoRothEA, HTRIdb, PAZAR; PMID 17531812
- WFDC8: HTRIdb; PMID 17531812
- LINC00574: HTRIdb; PMID 17531812
- MTHFD1: CollecTRI, DoRothEA, DoRothEA-A, HTRI, HTRIdb, PAZAR, RegNetwork, TRED; PMID 11799066, 17531812
- MNS1: DoRothEA, HTRIdb, PAZAR; PMID 17531812
- DNAJC9: ENCODE-proximal
- DDB2: DoRothEA, HTRIdb, PAZAR; PMID 17531812
- LRG1: HTRIdb; PMID 17531812
- ISL2: DoRothEA, HOCOMOCO, HTRIdb, PAZAR; PMID 17531812
- RFX7: HTRIdb; PMID 17531812
- SLX9: HTRIdb; PMID 17531812
- RO60: HTRIdb; PMID 17531812
- HTN3: HTRIdb; PMID 17531812
- ACOT7: DoRothEA, PAZAR; PMID 21247883
- CD7: ENCODE-distal
- FAM193B: HTRIdb; PMID 17531812
- MAPK9: DoRothEA, HTRIdb, PAZAR; PMID 17531812
- BTBD3: HTRIdb; PMID 17531812
- DDX55: DoRothEA, HTRIdb, PAZAR; PMID 17531812
- FTH1 (ferritin heavy chain 1): DoRothEA, HTRIdb, PAZAR; PMID 17531812
- SLC22A23 (solute carrier family 22 member 23): HTRIdb; PMID 17531812
- RAI2: HTRIdb; PMID 17531812
- DMAP1: DoRothEA, HTRIdb, PAZAR; PMID 17531812
- SYT5: HTRIdb; PMID 17531812
- PCDHB12: HTRIdb; PMID 17531812
- ETV2: DoRothEA, HTRIdb, PAZAR; PMID 17531812
- CD36: HTRIdb; PMID 17531812
- ERAP1: DoRothEA, HTRIdb, PAZAR; PMID 17531812
- ITGA4 (integrin subunit alpha 4): DoRothEA, HTRIdb, PAZAR; PMID 17531812
- RBM15: DoRothEA, ENCODE-proximal, HTRIdb, PAZAR, ReMap; PMID 17531812
- BRD8: ENCODE-proximal
- TMEM138: DoRothEA, HTRIdb, PAZAR; PMID 17531812
- ZNF785: DoRothEA, HTRIdb, PAZAR; PMID 17531812
- ALG8: DoRothEA, ENCODE-proximal, HTRIdb, PAZAR; PMID 17531812
- CFAP206: DoRothEA, HTRIdb, PAZAR; PMID 17531812
- SEPTIN2: DoRothEA, HTRIdb, PAZAR; PMID 17531812
- FNDC5: DoRothEA, PAZAR; PMID 21247883
- ZBTB9: HTRIdb; PMID 17531812
- QSOX1: HTRIdb; PMID 17531812
- CDC23 (cell division cycle 23): DoRothEA, HTRIdb, PAZAR; PMID 17531812
- EZH2: DoRothEA, ENCODE-proximal, PAZAR
- AP4B1: HTRIdb; PMID 17531812
- KBTBD2: DoRothEA, HTRIdb, PAZAR; PMID 17531812
- BARX1: HTRIdb; PMID 17531812
- PTBP2: DoRothEA, HOCOMOCO, HTRIdb, PAZAR; PMID 17531812
- ADGRG4: HTRIdb; PMID 17531812
- NEIL2: DoRothEA, HTRIdb, PAZAR; PMID 17531812
- SNRPD2: DoRothEA, HTRIdb, PAZAR; PMID 17531812
- SLC8A1: HTRIdb; PMID 17531812
- EFCAB11: HTRIdb; PMID 17531812
- ZCCHC3 (zinc finger CCHC-type containing 3): DoRothEA, HTRIdb, PAZAR; PMID 17531812
- CCDC146: DoRothEA, HTRIdb, PAZAR; PMID 17531812
- NXPH4: HTRIdb; PMID 17531812
- FOXP1 (forkhead box P1): HTRIdb; PMID 17531812
- GSTM4: HTRIdb; PMID 17531812
- OR2AG1: HTRIdb; PMID 17531812
- EEF1AKMT2: DoRothEA, HTRIdb, PAZAR; PMID 17531812
- DCHS2: HTRIdb; PMID 17531812
- AURKAIP1: ARACNe-GTEx, DoRothEA, PAZAR; PMID 21247883
- OR1E2: HTRIdb; PMID 17531812
- SULT1E1: HTRIdb; PMID 17531812
- DAP3: DoRothEA, HTRIdb, PAZAR; PMID 17531812
- GP5: HTRIdb; PMID 17531812
- CLEC12B: HTRIdb; PMID 17531812
- ADGRB2: DoRothEA, PAZAR; PMID 21247883
- MCM3: CollecTRI, DoRothEA, DoRothEA-A, ENCODE-proximal, HTRIdb, PAZAR, RegNetwork, TRED; PMID 17531812
- AFMID (arylformamidase): ENCODE-proximal
- CDH2: HTRIdb; PMID 17531812
- ADGRV1: DoRothEA, HTRIdb, PAZAR; PMID 17531812
- MYCBP: DoRothEA, PAZAR; PMID 21247883
- OR1C1: HTRIdb; PMID 17531812
- GPHRB: HTRIdb; PMID 17531812
- CD68: HTRIdb; PMID 17531812
- NCKAP5: HTRIdb; PMID 17531812
- SPC25: DoRothEA, ENCODE-proximal, HTRIdb, PAZAR; PMID 17531812
- HOXA1 (homeobox A1): HTRIdb; PMID 17531812
- TCEAL9: HTRIdb; PMID 17531812
- YIPF5: HTRIdb; PMID 17531812
- PLCB1: DoRothEA, HTRIdb, PAZAR; PMID 17531812
- FIZ1 (FLT3 interacting zinc finger 1): ARACNe-GTEx, DoRothEA, HTRIdb, JASPAR, PAZAR; PMID 17531812
- HEPACAM2: HTRIdb; PMID 17531812
- MYC (MYC proto-oncogene, bHLH transcription factor): CollecTRI, DoRothEA, ExTRI, FANTOM4, KEGG, NTNU.Curated, PAZAR, ReMap, RegNetwork, TRED, TRRUST; PMID 11689553, 12757710, 17132729, 17699159, 24573694
- DCUN1D1: HTRIdb; PMID 17531812
- MTMR12: DoRothEA, HTRIdb, PAZAR; PMID 17531812
- CEP57: DoRothEA, ENCODE-proximal, PAZAR, ReMap
- CDH8: HTRIdb; PMID 17531812
- TOGARAM1: HTRIdb; PMID 17531812
- SEPTIN7 (septin 7): HTRIdb; PMID 17531812
- LINC00477: HTRIdb; PMID 17531812
- TMEM31: HTRIdb; PMID 17531812
- ANKRD55: HTRIdb; PMID 17531812
- HINT3: DoRothEA, HTRIdb, PAZAR; PMID 17531812
- NR4A2: DoRothEA, HTRIdb, PAZAR, ReMap; PMID 17531812
- TTBK2: HTRIdb; PMID 17531812
- TBC1D2B: DoRothEA, HTRIdb, PAZAR; PMID 17531812
- RPS23: HTRIdb; PMID 17531812
- CHMP2A: ENCODE-proximal
- MYBL2 (MYB proto-oncogene like 2): CollecTRI, DoRothEA, DoRothEA-A, ExTRI, HTRIdb, KEGG, NTNU.Curated, PAZAR, ReMap; PMID 17531812, 8806697
- STAT6: HTRIdb; PMID 17531812
- OR12D2: HTRIdb; PMID 17531812
- PTP4A2: DoRothEA, PAZAR; PMID 21247883
- CTCF (CCCTC-binding factor): DoRothEA, ENCODE-proximal, PAZAR
- SORCS1 (sortilin related VPS10 domain containing receptor 1): HTRIdb; PMID 17531812
- RBM4: HTRIdb; PMID 17531812
- GPANK1: DoRothEA, ENCODE-proximal, PAZAR, RegNetwork, TRED
- KCNMB4: DoRothEA, HTRIdb, PAZAR; PMID 17531812
- PGBD4: HTRIdb; PMID 17531812
- CX3CR1 (C-X3-C motif chemokine receptor 1): HTRIdb; PMID 17531812
- PEX10: DoRothEA, HTRIdb, PAZAR; PMID 17531812, 21247883
- SENP3: HTRIdb; PMID 17531812
- GRAP2: HTRIdb; PMID 17531812
- UBE2T: DoRothEA, ENCODE-proximal, PAZAR, ReMap
- IQGAP3 (IQ motif containing GTPase activating protein 3): DoRothEA, ENCODE-proximal, HTRIdb, PAZAR, ReMap; PMID 17531812
- PMAIP1 (phorbol-12-myristate-13-acetate-induced protein 1): DoRothEA, HTRIdb, PAZAR; PMID 17531812
- ZBED11: ENCODE-proximal
- MFN2: DoRothEA, HTRIdb, PAZAR; PMID 17531812, 21247883
- RFC2: DoRothEA, ENCODE-proximal, PAZAR, RegNetwork, TRED
- SNUPN: HTRIdb; PMID 17531812
- RANBP1: ARACNe-GTEx, DoRothEA, ENCODE-proximal, PAZAR
- SGO2: DoRothEA, HTRIdb, PAZAR, ReMap; PMID 17531812
- ZNF577: HTRIdb; PMID 17531812
- ALG2: ARACNe-GTEx, DoRothEA, HTRIdb, PAZAR; PMID 17531812
- TAF11: HTRIdb; PMID 17531812
- LSM6 (LSM6 homolog, U6 small nuclear RNA and mRNA degradation associated): ARACNe-GTEx, DoRothEA, HTRIdb, PAZAR; PMID 17531812
- MSL3: HTRIdb; PMID 17531812
- GPER1: HTRIdb; PMID 17531812
- ARHGEF10: HTRIdb; PMID 17531812
- SLC9A1: DoRothEA, PAZAR; PMID 21247883
- SERTAD3: DoRothEA, HOCOMOCO, HTRIdb, PAZAR; PMID 17531812
- RBFOX2: HTRIdb; PMID 17531812
- DDX59 (DEAD-box helicase 59): DoRothEA, HTRIdb, JASPAR, PAZAR; PMID 17531812
- ART5: HTRIdb; PMID 17531812
- METTL16: HTRIdb; PMID 17531812
- ANKRD40CL: HTRIdb; PMID 17531812
- OR11H12: HTRIdb; PMID 17531812
- KIAA0319L (KIAA0319 like): DoRothEA, PAZAR; PMID 21247883
- PAAT: DoRothEA, ENCODE-proximal, HTRIdb, PAZAR; PMID 17531812
- ENO1: ARACNe-GTEx, DoRothEA, PAZAR; PMID 21247883
- ZBTB41: DoRothEA, HTRIdb, PAZAR; PMID 17531812
- PEG10: CollecTRI, DoRothEA, TRRUST; PMID 18625225
- REDIC1: HTRIdb; PMID 17531812
- CPLX2: HTRIdb; PMID 17531812
- COPZ1: HTRIdb; PMID 17531812
- PDK1 (pyruvate dehydrogenase kinase 1): DoRothEA, HTRIdb, PAZAR; PMID 17531812
- STARD4 (StAR related lipid transfer domain containing 4): DoRothEA, HTRIdb, PAZAR; PMID 17531812
- NASP: CollecTRI, DoRothEA, DoRothEA-A, HTRI, HTRIdb, PAZAR, ReMap; PMID 11799066
- KANSL2: DoRothEA, HTRIdb, PAZAR; PMID 17531812
- ZNF321P: HTRIdb; PMID 17531812
- KCNQ5: HTRIdb; PMID 17531812
- LIX1: HTRIdb; PMID 17531812
- CRTAC1: HTRIdb; PMID 17531812
- ISLR2: DoRothEA, HTRIdb, PAZAR; PMID 17531812
- EPS15: HTRIdb; PMID 17531812
- FGF23: HTRIdb; PMID 17531812
- LATS1: DoRothEA, HTRIdb, PAZAR; PMID 17531812
- CIART (circadian associated repressor of transcription): HTRIdb; PMID 17531812
- DDX12P: DoRothEA, ENCODE-proximal, PAZAR
- RAB21: HTRIdb; PMID 17531812
- MIEF1: HTRIdb; PMID 17531812
- VPS13D: DoRothEA, PAZAR; PMID 21247883
- SLC3A2: DoRothEA, ENCODE-proximal, HTRIdb, ReMap, RegNetwork, TRED; PMID 17531812
- KRT20 (keratin 20): HTRIdb; PMID 17531812
- DHX35: DoRothEA, HTRIdb, PAZAR; PMID 17531812
- ZIK1: DoRothEA, HTRIdb, PAZAR; PMID 17531812
- CBX3: DoRothEA, HTRIdb, PAZAR, ReMap; PMID 17531812
- CST8: HTRIdb; PMID 17531812
- PPP1R8: DoRothEA, HTRIdb, PAZAR; PMID 17531812, 21247883
- H3-4: HTRIdb; PMID 17531812
- HOMER2: HTRIdb; PMID 17531812
- VSIG4: HTRIdb; PMID 17531812
- PGCKA1: HTRIdb; PMID 17531812
- GNL2: ARACNe-GTEx, DoRothEA, HTRIdb, PAZAR; PMID 17531812, 21247883
- MAML3: HTRIdb; PMID 17531812
- DVL1 (dishevelled segment polarity protein 1): DoRothEA, HTRIdb, PAZAR; PMID 17531812, 21247883
- PRADC1: HTRIdb; PMID 17531812
- TMEM106C: DoRothEA, HTRIdb, PAZAR; PMID 17531812
- DNAJC1: DoRothEA, HTRIdb, PAZAR; PMID 17531812
- H2AC8: CollecTRI, DoRothEA, HTRI, HTRIdb, PAZAR; PMID 11799066
- MDH1: HTRIdb; PMID 17531812
- ADAM28: HTRIdb; PMID 17531812
- PIK3AP1: DoRothEA, HTRIdb, PAZAR; PMID 17531812
- DOK2 (docking protein 2): HTRIdb; PMID 17531812
- GTF3C2: DoRothEA, HTRIdb, PAZAR; PMID 17531812
- COMMD10: DoRothEA, HTRIdb, PAZAR; PMID 17531812
- TMTC1: HTRIdb; PMID 17531812
- GPR17: HTRIdb; PMID 17531812
- CCNL2: DoRothEA, PAZAR; PMID 21247883
- TRAK1: HTRIdb; PMID 17531812
- GALK2 (galactokinase 2): HTRIdb; PMID 17531812
- KMT2E: DoRothEA, HTRIdb, PAZAR; PMID 17531812
- TGFBR1: DoRothEA, HTRIdb, PAZAR; PMID 17531812
- IKZF1: DoRothEA, HTRIdb, PAZAR; PMID 17531812
- RHCE: DoRothEA, PAZAR; PMID 21247883
- DIAPH3: DoRothEA, ENCODE-proximal, HTRIdb, PAZAR; PMID 17531812
- OR13C8: HTRIdb; PMID 17531812
- CENPW: DoRothEA, ENCODE-proximal, HTRIdb, PAZAR; PMID 17531812
- CCSER2: DoRothEA, HTRIdb, PAZAR; PMID 17531812
- FGF10: HTRIdb; PMID 17531812
- C1QL1: HTRIdb; PMID 17531812
- UBE2S: ARACNe-GTEx, DoRothEA, ENCODE-proximal, PAZAR
- HPS5: HTRIdb; PMID 17531812
- CAMSAP2: HTRIdb; PMID 17531812
- AKAP10: DoRothEA, HTRIdb, PAZAR; PMID 17531812
- MEA1: DoRothEA, HTRIdb, PAZAR; PMID 17531812
- SMARCA5: CollecTRI, DoRothEA, DoRothEA-A, HTRI, HTRIdb, PAZAR; PMID 11799066
- LAMTOR1: HTRIdb; PMID 17531812
- P2RY14: HTRIdb; PMID 17531812
- SPAG5: DoRothEA, ENCODE-proximal, HTRIdb, PAZAR, ReMap; PMID 17531812
- ODAD2: HTRIdb; PMID 17531812
- C2orf69: DoRothEA, HTRIdb, PAZAR; PMID 17531812
- CALM2: DoRothEA, HTRIdb, PAZAR; PMID 17531812
- GBA1: DoRothEA, ENCODE-proximal, PAZAR
- C18orf54: DoRothEA, HTRIdb, PAZAR; PMID 17531812
- OTOP1: HTRIdb; PMID 17531812
- HEBP2: DoRothEA, HTRIdb, PAZAR; PMID 17531812
- KRTAP2-4 (keratin associated protein 2-4): HTRIdb; PMID 17531812
- AEBP1: HTRIdb; PMID 17531812
- TMEM258: ENCODE-proximal, HTRIdb; PMID 17531812
- SLC28A3: HTRIdb; PMID 17531812
- RNF141 (ring finger protein 141): DoRothEA, HTRIdb, PAZAR; PMID 17531812
- TRRAP: DoRothEA, HTRIdb, PAZAR; PMID 17531812
- AP2B1 (adaptor related protein complex 2 subunit beta 1): HTRIdb; PMID 17531812
- MDC1: DoRothEA, ENCODE-proximal, HTRIdb, PAZAR; PMID 17531812
- MBNL2: HTRIdb; PMID 17531812
- MGME1: DoRothEA, HTRIdb, PAZAR; PMID 17531812
- RFC3: CollecTRI, DoRothEA, DoRothEA-A, HTRIdb, PAZAR, ReMap, RegNetwork, TRED; PMID 17531812
- GPR87: HTRIdb; PMID 17531812
- RNF34: DoRothEA, HTRIdb, PAZAR; PMID 17531812
- LINC00304: HTRIdb; PMID 17531812
- MPLKIP: HTRIdb; PMID 17531812
- TROAP: DoRothEA, ENCODE-proximal, PAZAR
- ID3: CollecTRI, DoRothEA, DoRothEA-A, HTRIdb, PAZAR, RegNetwork, TRED; PMID 17531812, 21247883
- SATB1: HTRIdb; PMID 17531812
- TUBB6 (tubulin beta 6 class V): HTRIdb; PMID 17531812
- PLA2G3: HTRIdb; PMID 17531812
- CENPI: DoRothEA, HTRIdb, PAZAR; PMID 17531812
- ST6GALNAC5: HTRIdb; PMID 17531812
- FAM81A: DoRothEA, HTRIdb, PAZAR; PMID 17531812
- WDR76: CollecTRI, DoRothEA, DoRothEA-A, HTRI, HTRIdb, PAZAR; PMID 11799066, 17531812
- E2F6: HTRIdb; PMID 17531812
- NF1: DoRothEA, HTRIdb, PAZAR; PMID 17531812
- GAS2L1: CollecTRI, DoRothEA, HTRI, HTRIdb, JASPAR; PMID 11799066
- OR2Z1: HTRIdb; PMID 17531812
- MRPL21: HTRIdb; PMID 17531812
- KANK1: DoRothEA, HTRIdb, PAZAR; PMID 17531812
- OR51G2: HTRIdb; PMID 17531812
- GPR141: HTRIdb; PMID 17531812
- ZNF280D: HTRIdb; PMID 17531812
- TNFSF13: DoRothEA, HTRIdb, PAZAR; PMID 17531812
- ABCA7: DoRothEA, HTRIdb, PAZAR, ReMap; PMID 17531812
- DBNDD1: DoRothEA, HTRIdb, PAZAR; PMID 17531812
- KIF17: DoRothEA, PAZAR; PMID 21247883
- KRTAP1-1: HTRIdb; PMID 17531812
- LENG1: DoRothEA, HTRIdb, PAZAR; PMID 17531812
- TIGD4: DoRothEA, HTRIdb, PAZAR; PMID 17531812
- SRSF2: ENCODE-proximal, HTRIdb; PMID 17531812
- SAXO2: HTRIdb; PMID 17531812
- NUP37 (nucleoporin 37): HTRIdb; PMID 17531812
- KCND3: HTRIdb; PMID 17531812
- NADK2: DoRothEA, HTRIdb, PAZAR; PMID 17531812
- RBL1: CollecTRI, DoRothEA, DoRothEA-A, ENCODE-proximal, HTRIdb, PAZAR, ReMap, RegNetwork, TRED; PMID 17531812
- LINC00242: HTRIdb; PMID 17531812
- C1orf35: DoRothEA, ENCODE-proximal, PAZAR
- SP140: HTRIdb; PMID 17531812
- TOPBP1 (DNA topoisomerase II binding protein 1): CollecTRI, DoRothEA, DoRothEA-A, HTRIdb, PAZAR, ReMap, TRRUST; PMID 15195143, 17531812
- RBM19: HTRIdb; PMID 17531812
- PAX3: HTRIdb; PMID 17531812
- STAT1: DoRothEA, HTRIdb, PAZAR, ReMap; PMID 17531812
- TMED4: HTRIdb; PMID 17531812
- PLK1: CollecTRI, DoRothEA, DoRothEA-A, ENCODE-proximal, ExTRI, HTRIdb, NTNU.Curated, PAZAR, ReMap, RegNetwork, TRED, TRRUST; PMID 15105433, 17531812, 17981789
- KCNAB2: DoRothEA, HTRIdb, PAZAR, ReMap; PMID 17531812, 21247883
- GP1BB: ENCODE-proximal
- EPC1: DoRothEA, HTRIdb, PAZAR; PMID 17531812
- SNX11: HTRIdb; PMID 17531812
- UMODL1: HTRIdb; PMID 17531812
- HROB: DoRothEA, HTRIdb, PAZAR; PMID 17531812
- NBPF3: DoRothEA, PAZAR; PMID 21247883
- USP51: DoRothEA, HTRIdb, PAZAR; PMID 17531812
- RGS13: HTRIdb; PMID 17531812
- CNOT8: DoRothEA, HTRIdb, PAZAR, ReMap; PMID 17531812
- SEPTIN5: DoRothEA, HTRIdb, RegNetwork, TRED; PMID 17531812
- OARD1: DoRothEA, ENCODE-proximal, HTRIdb, PAZAR; PMID 17531812
- MROH8: HTRIdb; PMID 17531812
- KRTAP9-2: HTRIdb; PMID 17531812
- DSCR10 (Down syndrome critical region 10): HTRIdb; PMID 17531812
- DDX1: DoRothEA, HTRIdb, PAZAR; PMID 17531812
- FRMPD2: HTRIdb; PMID 17531812
- OSTF1: DoRothEA, HTRIdb, PAZAR; PMID 17531812
- MPZL2: HTRIdb; PMID 17531812
- LAMA1: HTRIdb; PMID 17531812
- RPRD2: DoRothEA, HTRIdb, PAZAR; PMID 17531812
- CEP128: HTRIdb; PMID 17531812
- SOCS6: DoRothEA, HTRIdb, PAZAR; PMID 17531812
- FXR1: HTRIdb; PMID 17531812
- SRSF1: DoRothEA, ENCODE-proximal, HTRIdb, JASPAR, PAZAR; PMID 17531812
- NRDC: HTRIdb; PMID 17531812
- SPDYE3: HTRIdb; PMID 17531812
- PHB2: HTRIdb; PMID 17531812
- COL16A1: DoRothEA, PAZAR; PMID 21247883
- SPEN: DoRothEA, PAZAR; PMID 21247883
- NPAP1: HTRIdb; PMID 17531812
- MCL1: CollecTRI, DoRothEA, ExTRI, HTRIdb, NTNU.Curated, PAZAR; PMID 11896585, 17531812
- CAND1: DoRothEA, HTRIdb, PAZAR, ReMap; PMID 17531812
- TSEN15: DoRothEA, HTRIdb, PAZAR; PMID 17531812
- DMAC1: HTRIdb; PMID 17531812
- KAZALD1: DoRothEA, HTRIdb, PAZAR, ReMap; PMID 17531812
- CD207: HTRIdb; PMID 17531812
- FBXL12: DoRothEA, HTRIdb, PAZAR; PMID 17531812
- ID4 (inhibitor of DNA binding 4): HTRIdb; PMID 17531812
- ING1: DoRothEA, HTRIdb, JASPAR, PAZAR; PMID 17531812
- MRPL40: DoRothEA, ENCODE-proximal, PAZAR
- TOM1L1: HTRIdb; PMID 17531812
- PCGF3: HTRIdb; PMID 17531812
- KIAA0513: DoRothEA, HTRIdb, PAZAR; PMID 17531812
- PTRHD1: ENCODE-proximal, HTRIdb; PMID 17531812
- SH3GLB1: DoRothEA, HTRIdb, PAZAR; PMID 17531812
- GAP43: HTRIdb; PMID 17531812
- CCDC63: HTRIdb; PMID 17531812
- SRBD1: DoRothEA, HTRIdb, JASPAR, PAZAR; PMID 17531812
- PAIP1: DoRothEA, HTRIdb, PAZAR; PMID 17531812
- PSMA8: DoRothEA, HTRIdb, PAZAR; PMID 17531812
- ADGRB3: HTRIdb; PMID 17531812
- GNB1L: ENCODE-proximal
- FOXD1: DoRothEA, HTRIdb, PAZAR; PMID 17531812
- PUM1: DoRothEA, PAZAR; PMID 21247883
- SIM1: DoRothEA, HTRIdb, PAZAR; PMID 17531812
- ZNF688: DoRothEA, HTRIdb, PAZAR; PMID 17531812
- ZNF518B: DoRothEA, HTRIdb, PAZAR; PMID 17531812
- KLHL21: CollecTRI, DoRothEA, DoRothEA-A, PAZAR, RegNetwork, TRED; PMID 21247883
- HSF1: DoRothEA, HTRIdb, PAZAR; PMID 17531812
- MPDU1: ARACNe-GTEx, DoRothEA, HTRIdb, PAZAR; PMID 17531812
- UBXN11: DoRothEA, PAZAR; PMID 21247883
- CCDC82: HTRIdb; PMID 17531812
- CLDN14: HTRIdb; PMID 17531812
- VDAC1: DoRothEA, HTRIdb, PAZAR; PMID 17531812
- P2RX7: HTRIdb; PMID 17531812
- NPBWR2: HTRIdb; PMID 17531812
- DERL1: HTRIdb; PMID 17531812
- ROBO2: HTRIdb; PMID 17531812
- RBL2: DoRothEA, HTRIdb, PAZAR; PMID 17531812
- RMDN3: ARACNe-GTEx, DoRothEA, ENCODE-proximal, PAZAR
- PEX19: DoRothEA, HTRIdb, PAZAR; PMID 17531812
- MIS18BP1: DoRothEA, HTRIdb, PAZAR; PMID 17531812
- ACVR1: HTRIdb; PMID 17531812
- TAF12: DoRothEA, PAZAR; PMID 21247883
- TEAD1 (TEA domain transcription factor 1): HTRIdb; PMID 17531812
- ZNF300: HTRIdb; PMID 17531812
- SHISA6: HTRIdb; PMID 17531812
- SLF1: DoRothEA, HTRIdb, PAZAR; PMID 17531812
- VPS37A (VPS37A subunit of ESCRT-I): HTRIdb; PMID 17531812
- KDM2A (lysine demethylase 2A): DoRothEA, HTRIdb, PAZAR; PMID 17531812
- OR10A5: HTRIdb; PMID 17531812
- LRRC4: HTRIdb; PMID 17531812
- PHYKPL: DoRothEA, HTRIdb, PAZAR; PMID 17531812
- NDUFC1: DoRothEA, HTRIdb, PAZAR; PMID 17531812
- OR1L8: HTRIdb; PMID 17531812
- CHEK1: CollecTRI, DoRothEA, DoRothEA-A, HTRIdb, PAZAR, RegNetwork, TRED; PMID 17531812
